YbfI regulon
Bacillus clausii KSM-K16, RegPrecise 3

Biological process: Drug resistance
Regulator family: AraC
Regulator locus tag: ABC0246
Regulog: YbfI - Bacillales
Regulator type: Transcription factor
Size: 3 genes in 1 operons
Method: comparative genomics reconstruction; positions are relative to the first gene's start codon

Regulated operons:
Operon ybfI-PF01619-ABC0248
  Site: TCAATATCT-(1)-ACAAGAGCG at -71 (score 7.3)
  ybfI (ABC0246): Transcriptional regulator, AraC family
  PF01619 (ABC0247): Predicted proline dehydrogenase (EC 1.5.99.8)
  ABC0248: Beta-lactamase
